DAD4 (SGD:S000007604)
Organism: Saccharomyces cerevisiae S288C
Type: Gene Ontology causal activity model

Annotated activities:
- DAD4 acts in positive regulation of microtubule polymerization [direct assay: PMID 15664196]
- DAD4 acts in attachment of spindle microtubules to kinetochore [direct assay: PMID 17620411]
Other statements:
- DAD4 (contributes to microtubule binding) [direct assay: PMID 15664196]
- DAD4 (contributes to microtubule plus-end binding) [direct assay: PMID 20479465]
- DAD4 (part of DASH complex) [direct assay: PMID 15664196]